LncRNA-mRNA interaction networks
Expression profiling of lncRNAs and mRNAs reveals regulation of muscle growth in the Pacific abalone, Haliotis discus hannai. Jianfang Huang, et al. Sci Rep. 2018;8:16839. PMC6237873, F5

LncRNA-mRNA interaction networks. (a) The MAPK signaling pathway, showing 59 lncRNAs interacting with 5 mRNAs. (b) The TGF-β signaling pathway, showing 37 lncRNAs interacting with 5 mRNAs. All interactions show gene expression in large specimens, as compared to small specimens. Green ovals: downregulated lncRNAs; red ovals: upregulated lncRNAs; green triangles: downregulated genes; red triangles: upregulated genes.

Text mining of the figure suggests these Homo sapiens genes: JUN, BMP7, RHO
